Luteolin
organism not stated, Comparative Toxicogenomics Database, MeSH D047311

Luteolin results in decreased expression of:
- CD40LG (PMID 16343431)

Luteolin results in decreased activity of protein:
- SLC22A2 (PMID 37057715)

Interactions in context:
- Luteolin inhibits the reaction [Tetrachlorodibenzodioxin results in increased activity of AHR protein] (PMID 14646185)
- Luteolin binds to and results in increased activity of GPR35 protein (PMID 21950657)
- Luteolin inhibits the reaction [IL1B protein results in increased expression of MMP13 mRNA] (PMID 21679050)
- Luteolin inhibits the reaction [IL1B protein results in increased expression of MMP9 mRNA] (PMID 21679050)
- Luteolin inhibits the reaction [IL1B protein results in increased phosphorylation of MAPK1 protein] (PMID 21679050)
- Luteolin inhibits the reaction [IL1B protein results in increased phosphorylation of MAPK3 protein] (PMID 21679050)
- Luteolin inhibits the reaction [Lipopolysaccharides results in increased expression of IRF3 mRNA] (PMID 19426678)
- Luteolin inhibits the reaction [Poly I-C results in increased expression of IRF3 mRNA] (PMID 19426678)
- Luteolin inhibits the reaction [TBK1 protein results in increased expression of IRF3 mRNA] (PMID 19426678)
- Luteolin inhibits the reaction [TNF protein affects the localization of RELA protein] (PMID 21601631)
- TYR protein results in increased metabolism of Luteolin (PMID 26279214)
- Luteolin inhibits the reaction [XDH protein alternative form results in increased chemical synthesis of Uric Acid] (PMID 19231354)
- Luteolin inhibits the reaction [XDH protein alternative form results in increased reduction of bis(2,9-dimethyl-1,10-phenanthroline)copper(II)] (PMID 19231354)
